MNXR205824: reaction in the MetaNetX namespace

Reaction: H(+) (MNXM1) [side 1] + ADP (MNXM40333) [side 1] + ibuprofen (MNXM724821) [side 2] + phosphate (MNXM9) [side 1] = ATP (MNXM3) [side 1] + ibuprofen (MNXM724821) [side 1] + H2O (WATER) [side 1]
Mass and charge balanced. Transport between compartments.
Compounds:
- H(+) (MNXM1; mnx:PROTON), H, charge 1, SMILES [H+]
- ADP (MNXM40333; chebi:456216), C10H12N5O10P2, charge -3, SMILES NC1=NC=NC2=C1N=CN2[C@@H]1O[C@H](COP(=O)([O-])OP(=O)([O-])[O-])[C@@H](O)[C@H]1O
- ibuprofen (MNXM724821; chebi:5855), C13H18O2, charge 0, SMILES CC(C)CC1=CC=C(C(C)C(=O)O)C=C1
- phosphate (MNXM9; chebi:43474), HO4P, charge -2, SMILES [H]OP(=O)([O-])[O-]
- ATP (MNXM3; chebi:30616), C10H12N5O13P3, charge -4, SMILES NC1=NC=NC2=C1N=CN2[C@@H]1O[C@H](COP(=O)([O-])OP(=O)([O-])OP(=O)([O-])[O-])[C@@H](O)[C@H]1O
- H2O (WATER; mnx:WATER), H2O, charge 0, SMILES [H]O[H]

The same reaction in each source database:
- VMH IBUP_Stbc: Water [cytosol] + ATP [cytosol] + ibuprofen-S [cytosol] => h [cytosol] + ADP [cytosol] + hydrogenphosphate [cytosol] + ibuprofen-S [extracellular]
